MNXR186299: reaction in the MetaNetX namespace

Reaction: tripyrrole + Fe(3+) + hematinate + a reduced two electron carrier + 2 carbon monoxide(1+) = H2O2 + 2 O2 + Heme + Acceptor
Not balanced or not checked.
Compounds:
- tripyrrole (MNXM1105102; metacycM:CPD-18929), C24H24N3O4, charge -1, SMILES C=CC1=C(/C=C2\NC(=O)C(C=C)=C2C)NC(/C=C2\NC(=O)C(CCC(=O)[O-])=C2C)=C1C
- Fe(3+) (MNXM1370984; chebi:29034), Fe, charge 3, SMILES [Fe+3]
- hematinate (MNXM167895; metacycM:CPD-18928), C8H8NO4, charge -1, SMILES CC1=C(CCC(=O)[O-])C(=O)NC1=O
- a reduced two electron carrier (MNXM36; metacycM:Donor-H2), H4*, charge 0, SMILES [H][*]([H])([H])[H]
- carbon monoxide(1+) (MNXM726638; chebi:58072), CHO, charge 1, SMILES [H]C#[O+]
- H2O2 (MNXM732620; chebi:16240), H2O2, charge 0, SMILES [H]OO[H]
- O2 (MNXM735438; chebi:15379), O2, charge 0, SMILES O=O
- Heme (MNXM78362; seedM:cpd00028), C34H30FeN4O4, charge -2, SMILES C=CC1=C(C)C2=N/C1=C\C1=C(C)C(CCC(=O)[O-])=C3/C=C4\N=C(/C=C5/C(C)=C(C=C)/C(=C/2)N5[Fe]N13)C(C)=C4CCC(=O)[O-]
- Acceptor (MNXM8975; keggC:C00028)

The same reaction in each source database:
- ModelSEED rxn45431: 2 O2 + H2O2 + Heme + 2 H+ + Acceptor = 2 CO + Fe+3 + Donor-H2 + tripyrrole + hematinate
